RNMT (Homo sapiens): relations recorded in HumanCyc
These relations were computed from reaction records, so a cited paper may support only one of the underlying steps.

RNMT catalyses a step that follows the step catalysed by MAT1A [PMID 9175157, 10347220]; MAT2A [PMID 9175157, 10347220]; MAT2B [PMID 9175157, 10347220].
RNMT catalyses a step that precedes the step catalysed by AHCY [PMID 10347220, 18769049]; AHCYL1 [PMID 10347220]; AHCYL2 [PMID 10347220].